SETD1A (SET domain containing 1A)
Signalling relations curated in SPIKE. Organism: Homo sapiens.

- Member of: SETD1-COMPASS (complex)
- Upstream: ATM regulates (effect not stated) SETD1A by phosphorylation
- Downstream: SETD1A activates (+) BH3 fam by methylation, acting on BCL2L11 [Allis 2007, PMID 18022353]
- Downstream: SETD1A activates (+) the regulation of H3K4-met by H3K4-unmet by methylation, acting on H3K4-unmet [Eissenberg 2010, PMID 19703438]
- Downstream: SETD1A activates (+) H3 by methylation, acting on H3C7 [Nguyen 2008, PMID 18765639]
- Interacts with: CXXC1 (IP) [PMID 18082152, 18680430]; HCFC1 (Y2H) [PMID 12670868, 17145710]